Relations of Homo sapiens 13(S)-HPODE(1-) in Recon X, through Pathway Commons
Pathway Commons derived these pairs by rule from the database's reactions. Any PMIDs belong to those reactions, and may not test the pair.

13(S)-HPODE(1-) is produced from 4-Hydroperoxy-2-nonenal [PMID 11408659, 11686005]; nonanoate [PMID 11408659, 11686005].
13(S)-HPODE(1-) is used to produce 4-Hydroperoxy-2-nonenal [PMID 11408659, 11686005]; nonanoate [PMID 11408659, 11686005].